Organism: Homo sapiens
Category: Metabolite Pathway / Drug Action

Reactions:
1. Transport: 3 Sodium [Extracellular Space] + Calcium [Cytosol] => Calcium [Extracellular Space] + 3 Sodium [Cytosol]; transporter: Sodium/calcium exchanger 1 (SLC8A1)
2. Transport: Potassium [Cytosol] => Potassium [Extracellular Space]; transporter: Potassium channel subfamily K member 1 (KCNK1), ATP-sensitive inward rectifier potassium channel (IKATP) (KCNJ8, ABCC8, KCNJ11, ABCC9), Voltage-gated rapid delayed rectifying potassium channel (IKr) (KCNE2, KCNH2, ALG10B), Inward rectifier potassium channel (IK1) (KCNJ2, KCNJ4), Voltage-gated slow delayed rectifying potassium channel (IK5) (KCNQ1, KCNE1), Voltage-gated ultra rapid delayed rectifying potassium channel (DLG1, KCNA5), Voltage-gated rapidly activating transient outward delayed rectifying potassium channel (IKto) (KCNIP2, KCND3), Acetylcholine-activated potassium channel (IKACh) (KCNJ5, KCNJ3)
3. Transport: Sodium [Extracellular Space] + Potassium [Cytosol] => Sodium [Cytosol] + Potassium [Extracellular Space]; transporter: Potassium/sodium hyperpolarization-activated cyclic nucleotide-gated channel 4 (HCN4)
4. Transport: 3 Sodium [Cytosol] + 2 Potassium [Extracellular Space] => 3 Sodium [Extracellular Space] + 2 Potassium [Cytosol]; transporter: Sodium/potassium ATPase (ATP1B2, ATP1A1, ATP1B1, FXYD2, ATP1A4, ATP1A2, ATP1B3, ATP1A3)
5. Transport: Sodium [Extracellular Space] => Sodium [Cytosol]; transporter: Voltage-gated sodium channel (INa) (SCN5A, SNTB1, SNTB2, SNTA1)
6. Transport: Calcium [Extracellular Space] => Calcium [Cytosol]; transporter: Voltage-gated T-type calcium channel (ICaT) (CACNA1G, CACNA1H), Voltage-depenent L-type calcium channel (CACNA2D2, CACNB1, CACNA1C)
7. Transport: Calcium [Cytosol] => Calcium [sarcoplasmic reticulum]; transporter: Ryanodine receptor 2 (RYR2)
8. Adenosine triphosphate [Cardiomyocyte, Cytosol] + Water [Cardiomyocyte, Cytosol] + Calcium [Cardiomyocyte, Cytosol] => Adenosine diphosphate [Cardiomyocyte, Cytosol] + Phosphate [Cardiomyocyte, Cytosol] + Calcium [Cardiomyocyte, sarcoplasmic reticulum]; enzyme: Sarcoplasmic/endoplasmic reticulum calcium ATPase 2 (ATP2A2) in sarcoplasmic reticulum; EC 3.6.3.8
9. Troponin + Calcium => Calcium_Troponin; in Cytoplasm

Regulation:
Activation (+): Bopindolol; Bopindolol Activation of Beta-1 adrenergic receptor; Beta-1 adrenergic receptor (ADRB1)
Activation (+): cAMP-dependent protein kinase catalytic subunit alpha (PRKACA) [Cytosol]; cAMP-dependent protein kinase type I-alpha regulatory subunit (PRKAR1A) [Cytosol]; G-protein signalling cascade; Beta-1 adrenergic receptor (ADRB1) [Cell Membrane]
Activation (+): cAMP-dependent protein kinase catalytic subunit alpha (PRKACA) [Cytosol]; cAMP-dependent protein kinase catalytic subunit alpha activates Voltage-depenent L-type calcium channel; Voltage-depenent L-type calcium channel (CACNA2D2, CACNA1C, CACNB1) [Cell Membrane]
Activation (+): cAMP-dependent protein kinase catalytic subunit alpha (PRKACA) [Cytosol]; cAMP-dependent protein kinase catalytic subunit alpha activates Ryanodine receptor 2; Ryanodine receptor 2 (RYR2) [sarcoplasmic reticulum]
Activation (+): Calcium [Cytosol]; Calcium activates Ryanodine receptor 2; Ryanodine receptor 2 (RYR2) [sarcoplasmic reticulum]
Activation (+): G-protein signalling cascade; Muscarinic acetylcholine receptor M2 (CHRM2) [Cell Membrane]; Acetylcholine-activated potassium channel (IKACh) (KCNJ5, KCNJ3)
Inhibition (-): Cardiac phospholamban inhibits Sarcoplasmic/endoplasmic reticulum calcium ATPase 2; Sarcoplasmic/endoplasmic reticulum calcium ATPase 2 (ATP2A2); Cardiac phospholamban (PLN) [sarcoplasmic reticulum]
[Calcium:Troponin] activates (+) Tropomyosin (TPM1, TPM2)

Linked pathways:
Bopindolol Activation of Beta-1 adrenergic receptor; Muscle Contraction via Tropomyosin; G-protein signalling cascade; Cardiac phospholamban inhibits Sarcoplasmic/endoplasmic reticulum calcium ATPase 2; cAMP-dependent protein kinase catalytic subunit alpha activates Voltage-depenent L-type calcium channel; cAMP-dependent protein kinase catalytic subunit alpha activates Ryanodine receptor 2; Calcium activates Ryanodine receptor 2

Proteins:
Sodium/potassium-transporting ATPase subunit alpha-3 (ATP1A3, P13637); Ryanodine receptor 2 (RYR2, Q92736); ATP-binding cassette sub-family C member 8 (ABCC8, Q09428); Sodium channel protein type 5 subunit alpha (SCN5A, Q14524); ATPase, (Na+)/K+ transporting, beta 4 polypeptide (B7ZKV8); Sodium/potassium-transporting ATPase subunit gamma (FXYD2, P54710); Beta-1-syntrophin (SNTB1, Q13884); Troponin; ATP-binding cassette sub-family C member 9 (ABCC9, O60706); Sodium/potassium-transporting ATPase subunit beta-3 (ATP1B3, P54709); Potassium voltage-gated channel subfamily A member 5 (KCNA5, P22460); Disks large homolog 1 (DLG1, Q12959); Sarcoplasmic/endoplasmic reticulum calcium ATPase 2 (ATP2A2, P16615); Sodium/calcium exchanger 1 (SLC8A1, P32418); Inward rectifier potassium channel 2 (KCNJ2, P63252); Muscarinic acetylcholine receptor M2 (CHRM2, P08172); cAMP-dependent protein kinase catalytic subunit alpha (PRKACA, P17612); Sodium/potassium-transporting ATPase subunit beta-1 (ATP1B1, P05026); Sodium/potassium-transporting ATPase subunit beta-2 (ATP1B2, P14415); Voltage-dependent L-type calcium channel subunit alpha-1C (CACNA1C, Q13936); Potassium voltage-gated channel subfamily H member 2 (KCNH2, Q12809); Beta-2-syntrophin (SNTB2, Q13425); Alpha-1-syntrophin (SNTA1, Q13424); Potassium voltage-gated channel subfamily KQT member 1 (KCNQ1, P51787); Sodium/potassium-transporting ATPase subunit alpha-4 (ATP1A4, Q13733); Cardiac phospholamban (PLN, P26678); Potassium/sodium hyperpolarization-activated cyclic nucleotide-gated channel 4 (HCN4, Q9Y3Q4); Sodium/potassium-transporting ATPase subunit alpha-1 (ATP1A1, P05023); Voltage-dependent calcium channel subunit alpha-2/delta-2 (CACNA2D2, Q9NY47); Voltage-dependent T-type calcium channel subunit alpha-1G (CACNA1G, O43497); ATP-sensitive inward rectifier potassium channel 11 (KCNJ11, Q14654); Voltage-dependent T-type calcium channel subunit alpha-1H (CACNA1H, O95180); Voltage-dependent L-type calcium channel subunit beta-1 (CACNB1, Q02641); Beta-1 adrenergic receptor (ADRB1, P08588); cAMP-dependent protein kinase type I-alpha regulatory subunit (PRKAR1A, P10644); Potassium voltage-gated channel subfamily E member 1 (KCNE1, P15382); Kv channel-interacting protein 2 (KCNIP2, Q9NS61); Potassium voltage-gated channel subfamily E member 2 (KCNE2, Q9Y6J6); G protein-activated inward rectifier potassium channel 1 (KCNJ3, P48549); G protein-activated inward rectifier potassium channel 4 (KCNJ5, P48544); Inward rectifier potassium channel 4 (KCNJ4, P48050); Potassium voltage-gated channel subfamily D member 3 (KCND3, Q9UK17); Potassium channel subfamily K member 1 (KCNK1, O00180); Sodium/potassium-transporting ATPase subunit alpha-2 (ATP1A2, P50993); ATP-sensitive inward rectifier potassium channel 8 (KCNJ8, Q15842); Putative Dol-P-Glc:Glc(2)Man(9)GlcNAc(2)-PP-Dol alpha-1,2-glucosyltransferase (ALG10B, Q5I7T1); Tropomyosin beta chain (TPM2, P07951); Tropomyosin alpha-1 chain (TPM1, P09493)

Metabolites:
Adenosine diphosphate; Adenosine triphosphate; Bopindolol; Calcium; Phosphate; Potassium; Sodium; Water

Description:
Bopindolol (also known as Sandonorm) is a selective β1 adrenergic receptor antagonist (beta blocker), which can be used for treatment of high blood pressure (hypertension) and irregular heartbeats (arrhythmias). Bopindolol also has the ability to mild intrinsic sympathomimetic activity (ISA) with effective range of dosage. Adrenaline (also known as epinephrine) can activate β1 adrenergic receptor so that the heart rate and output will be increased. Renin is a hormone that generated from kidney, which could lead to constriction of blood vessels. Beta blockers could efficiently prohibit renin release.

References:
PMID 11752352, PMID 14608456, PMID 1687398, PMID 2148726, PMID 8884690, PMID 2907348, PMID 2825170, PMID 10477438, PMID 15164054, PMID 2430951, PMID 7536695, PMID 14702039

Pathway: Bopindolol Action Pathway (SMP0000657, PW000633)